A KEGG ortholog group

Reactions catalysed:
ATP + Phytic acid <=> ADP + 1-Diphosinositol pentakisphosphate (R05799)
ATP + 5-PP-InsP5 <=> ADP + 1D-myo-Inositol 1,5-bis(diphosphate) 2,3,4,6-tetrakisphosphate (R08964)

Pathways:
Inositol phosphate metabolism (map00562)
Metabolic pathways (map01100)
Phosphatidylinositol signaling system (map04070)

Diseases:
Deafness, autosomal recessive (H00605)

Functional classification:
Enzymes > 2. Transferases > 2.7  Transferring phosphorus-containing groups > 2.7.4  Phosphotransferases with a phosphate group as acceptor > 2.7.4.24  diphosphoinositol-pentakisphosphate 1-kinase

Name of this ortholog: inositol-hexakisphosphate/diphosphoinositol-pentakisphosphate 1-kinase
KEGG ortholog K13024
Symbol: PPIP5K, VIP
EC: 2.7.4.24

Genes in model organisms:
Homo sapiens (human): PPIP5K2, PPIP5K1
Mus musculus (house mouse): Ppip5k2, Ppip5k1
Drosophila melanogaster (fruit fly): l(1)G0196
Caenorhabditis elegans (nematode): F46F11.1
Saccharomyces cerevisiae (budding yeast): VIP1
Arabidopsis thaliana (thale cress): AT3G01310, AT5G15070
Rattus norvegicus (rat): Ppip5k1, Ppip5k2
Danio rerio (zebrafish): ppip5k2, ppip5k1a, ppip5k1b
Schizosaccharomyces pombe (fission yeast): asp1
Oryza sativa japonica (Japanese rice): 4327902, 4333768

Cross-references:
GO: 0052723 0033857

References:
Fridy PC et al. Cloning and characterization of two human VIP1-like inositol hexakisphosphate and diphosphoinositol pentakisphosphate kinases. J Biol Chem 282:30754-62 (2007) doi:10.1074/jbc.M704656200
